One subsystem of OptFlux repository model iCY1106, a genome-scale metabolic model of an organism that the file does not name: 8 reactions and 8 genes.

1. 5-methyltetrahydrofolate--homocysteine methyltransferase, EC 2.1.2.9
   10-formyltetrahydrofolate + L-Methionyl-tRNA → H+ + tetrahydrofolate + fMet-tRNA(fMet)  (mitochondrion)
   Genes: MA-120-184

2. 5-methyltetrahydrofolate--homocysteine methyltransferase, EC 2.1.2.9
   10-formyltetrahydrofolate + L-Methionyl-tRNA → H+ + tetrahydrofolate + fMet-tRNA(fMet)  (cytoplasm)
   Genes: MA-120-184

3. Aminomethyltransferase, EC 2.1.2.10
   ammonia + 5,10-methylenetetrahydrofolate + protein-dihydrolipoyllysine ⇌ H+ + tetrahydrofolate + s-aminomethyldihydrolipoylprotein  (cytoplasm)
   Genes: (MA-300-2) or (MA-162-216)

4. 5-formyltetrahydrofolate cyclo-ligase, EC 6.3.3.2
   adenosine 5'-triphosphate + H+ + folinic acid → orthophosphate + adenosine 5'-diphosphate + 5,10-methenyltetrahydrofolate  (mitochondrion)
   Genes: MA-101-443

5. Methenyltetrahydrofolate cyclohydrolase, EC 3.5.4.9
   H+ + 10-formyltetrahydrofolate ⇌ H2O + 5,10-methenyltetrahydrofolate  (cytoplasm)
   Genes: (MA-268-166) or (MA-268-174)

6. methylenetetrahydrofolate dehydrogenase (NADP[c] +), EC 1.5.1.5
   NADPH + 5,10-methenyltetrahydrofolate ⇌ NADP+ + 5,10-methylenetetrahydrofolate  (cytoplasm)
   Genes: (MA-268-166) or (MA-268-174)

7. methylenetetrahydrofolate dehydrogenase (NAD+), EC 1.5.1.15
   nad+ + 5,10-methylenetetrahydrofolate → NADH + 5,10-methenyltetrahydrofolate  (cytoplasm)
   Genes: MA-182-102

8. Phosphoribosylglycinamide formyltransferase, EC 2.1.2.2
   H2O + 5'-phosphoribosylglycinamide + 5,10-methenyltetrahydrofolate → 2 H+ + tetrahydrofolate + 5'-phosphoribosyl-n-formylglycinamide  (cytoplasm)
   Genes: MA-120-398

Subsystem: Metabolism of Cofactors and Vitamins:One carbon pool by folate